Kinetic measurements of one enzymatic reaction
Lactococcus lactis subsp. lactis bv. Diacetylactis: Aminopeptidases (EC 3.4.11), pepT (Q76HM5). Source: Characterization and kinetic analysis of enzyme-substrate recognition by three recombinant lactococcal tripeptidases (PMID 15752689).
  forward direction; rate law Michaelis-Menten; recombinant; pH 7.5, 37 °C; Km(Ser-Gly-Gly) 0.00649 ± 0.00135 M, kcat/Km(Ser-Gly-Gly) 4.17e+04 M^-1 s^-1, kcat 270 ± 24 s^-1

Reaction: H2O + Ser-Gly-Gly <-> Serine + Gly-Gly (SABIO-RK)